botulinum toxin type E
Rattus norvegicus, Comparative Toxicogenomics Database, MeSH C096326

Botulinum toxin type E results in increased cleavage of protein:
- Snap25 (PMID 10978741)

Interactions in context:
- [Botulinum Toxins, Type A co-treated with botulinum toxin type E] results in increased cleavage of SNAP25 protein (PMID 10978741)
